E3s orchestrate OA progression
The multifaceted roles of E3 ubiquitin ligases in osteoarthritis. Zheng Jin, et al. Front Cell Dev Biol. 2025;13(NA). PMC12411525, F1

E3s orchestrate OA progression. Healthy chondrocytes continuously deposit COL2A1 and proteoglycans (e.g., aggrecan) to sustain the ECM and its biomechanical properties. In OA, chronic inflammatory cues and aberrant mechanical load skew chondrocyte metabolism toward catabolism: ECM synthesis is sharply curtailed while degradation surges. This I mbalance tips cartilage homeostasis toward net tissue loss. Collagenolytic MMP1, MMP3, MMP13 and proteoglycan-cleaving Adamts4 and Adamts5 are unleashed, eroding ECM integrity. Concomitant oxidative and ER stress, amplified by persistent inflammatory signaling, triggers chondrocyte apoptosis, depleting the resident cell pool and crippling intrinsic repair. E3s modulate these events with pathway-specific precision—directing NF-κB, Wnt/β-catenin, and autophagy circuits that govern chondrocyte survival, metabolic flux, and inflammatory output—thereby serving as pivotal regulators of OA onset and progression. TRIM, tripartite motif-containing; RNF125, ring finger protein 125; WWP2, WW domain-containing protein 2; FBXO, F-box only protein; ITCH, Itchy E3 ubiquitin protein ligase protein; FBXW7, F-box and WD repeat domain-containing 7; Cbl-b, Casitas B-lineage lymphoma b; OA, osteoarthritis; COL2A1, collagen type II alpha 1 chain; ECM, extracellular matrix; MMP, matrix metalloproteinase; Adamts, a disintegrin and metalloproteinase with thrombospondin motifs; TNF-α, tumor necrosis factor-α; IL-1β, interleukin-1β; LPS, lipopolysaccharide; IKK, IκB kinase; IκBα, inhibitor of κB alpha; NF-κB, nuclear factor kappa-B; Runx2, runt-related transcription factor 2; HIF2α, hypoxia-inducible factor 2 alpha; GSK-3, glycogen synthase kinase-3; Axin, axis inhibition protein; TCF, T-cell factor; LEF, lymphoid enhancer factor; ACAN, aggrecan; JAK2, Janus kinase 2; STAT, signal transducer and activator of transcription 3; TGF-β, transforming growth factor-β; JAG1, Jagged 1; NICD, Notch intracellular domain; CSL, CBF1/Su(H)/Lag-1; NGF, neurotrophic factors; TrkA, tropomyosin-related kinase A; MKK7, mitogen-activated protein kinase kinase 7; JNK, c-Jun N-terminal kinase; ERK, extracellular regulated protein kinase

Text mining of the figure suggests these Homo sapiens genes: TRIM59, JAK2, STAT3, TGFBR1, MMP13, RNF125, TRIM34, MMP14, ITCH, SMAD2, SMAD3, SMAD4, CTNNB1, WWP2, MMP1, MMP3, MMP9, MMP8, MMP7, MMP2, ADAMTS4, ADAMTS5, RUNX2, COL2A1, ACAN, NGF, JUNB, FBXW7
